Automatic matches of the figure's words to Homo sapiens gene names (unchecked): TYR, NFS1, OFCC1, ACAT1, TXNIP

Caption: Biosynthesis of thiamine pyrophosphate in prokaryotes. A, biosynthetic enzymes and precursors of TPP in E. coli. B, proposed mechanism for formation of the thiazole moiety. The formation of 13 has been characterized using ThiG from B. subtilis (, , ) and is proposed to be, along with dehydroglycine, a common intermediate in the biosynthetic pathway in all prokaryotes. The generation of dehydroglycine varies between anaerobic and aerobic organisms. The thiazole moiety is coupled with 4-amino-5-hydroxymethylpyprimidine (HMP) pyrophosphate and phosphorylated to TPP in the later steps of the biosynthesis of TPP.
Paper: Catalytic Activity of the Anaerobic Tyrosine Lyase Required for Thiamine Biosynthesis in Escherichia coli. Martin R. Challand, et al. J Biol Chem. 2010 Feb 19;285(8):5240-5248. PMC2820752, FIGURE 1
Pathway figure: Biosynthesis of thiamine pyrophosphate in prokaryotes
